ammonia monooxygenase
EC 1.14.99.39
Class: Oxidoreductases > Acting on paired donors, with incorporation or reduction of molecular oxygen > Miscellaneous
Systematic name: ammonia,donor:oxygen oxidoreductase (hydroxylamine-producing)
Also called: AMO

[Reaction]
- NH3 + a reduced acceptor + O2 = NH2OH + an acceptor + H2O

[Reactions in KEGG]
- Chloroethane + Oxygen + Reduced acceptor <=> Acetaldehyde + Hydrochloric acid + Acceptor + H2O (R09156)
- Ammonia + Oxygen + Ubiquinol <=> Hydroxylamine + H2O + Ubiquinone (R00148)
- Ammonia + Reduced acceptor + Oxygen <=> Hydroxylamine + Acceptor + H2O (R09519)

[Substrates]
- NH3; reduced acceptor; O2

[Products]
- NH2OH; acceptor; H2O

[Pathways]
- Nitrogen metabolism (map00910)
- Metabolic pathways (map01100)
- Microbial metabolism in diverse environments (map01120)
- Nitrogen cycle (map01310)

[Comment]
- The enzyme catalyses the first reaction in the pathway of ammonia oxidation to nitrite. It contains copper [1], iron [5] and possibly zinc [9]. The enzyme requires two electrons, which are derived indirectly from the quinone pool via a membrane-bound donor.

[Orthologs]
- ammonia monooxygenase subunit A (amoA, K28504)

[History]
- EC 1.14.99.39 created 2010

[References]
- Ensign SA et al. In vitro activation of ammonia monooxygenase from Nitrosomonas europaea by copper. J Bacteriol 175:1971-80 (1993) PMID:8458839
- Hyman MR et al. Oxidation of methyl fluoride and dimethyl ether by ammonia monooxygenase in Nitrosomonas europaea. Appl Environ Microbiol 60:3033-5 (1994) PMID:8085841
- Bergmann DJ and Hooper AB. Sequence of the gene, amoB, for the 43-kDa polypeptide of ammonia monoxygenase of Nitrosomonas europaea. Biochem Biophys Res Commun 204:759-62 (1994) PMID:7980540
- Holmes AJ et al. Evidence that particulate methane monooxygenase and ammonia monooxygenase may be evolutionarily related. FEMS Microbiol Lett 132:203-8 (1995) PMID:7590173
- Zahn JA et al. Evidence for an iron center in the ammonia monooxygenase from Nitrosomonas europaea. FEBS Lett 397:35-8 (1996) PMID:8941709
- Moir JW et al. The purification of ammonia monooxygenase from Paracoccus denitrificans. FEBS Lett 387:71-4 (1996) PMID:8654570
- Whittaker M et al. Electron transfer during the oxidation of ammonia by the chemolithotrophic bacterium Nitrosomonas europaea. Biochim Biophys Acta 1459:346-55 (2000) PMID:11004450
- Arp DJ et al. Molecular biology and biochemistry of ammonia oxidation by Nitrosomonas europaea. Arch Microbiol 178:250-5 (2002) PMID:12209257
- Gilch S et al. A soluble form of ammonia monooxygenase in Nitrosomonas europaea. Biol Chem 390:863-73 (2009) PMID:19453274
